Paper: PMC9386811
Pathway figure: Synthetic Pathway for Compounds (1–24)
